CABLES2
Organism: Homo sapiens
Identifier: Q9BTV7
Protein name: CDK5 and ABL1 enzyme substrate 2

Regulation collected from pathway and interaction resources:
CDK5 (Cyclin-dependent kinase 5) acts on CABLES2 [BioGRID, HINT, HPRD, PhosphoPoint; PMID 11955625, 25852190, 32707033]
ABL1 (Tyrosine-protein kinase ABL1) acts on CABLES2 [HPRD, PhosphoPoint; PMID 11955625]
CDK3 (Cyclin-dependent kinase 3) acts on CABLES2 [HPRD, PhosphoPoint; PMID 11955625]

Intercellular roles and location: intracellular, transmembrane